EC 2.7.1.3: ketohexokinase

Reaction catalysed:
- beta-D-fructose + ATP = beta-D-fructose 1-phosphate + ADP + H(+)
Other names: hepatic fructokinase
Comments:
- D-sorbose, D-agatose and 5-dehydro-D-fructose also act as acceptors.
Class: Transferases (EC 2.-.-.-) > Transferring phosphorus-containing groups (EC 2.7.-.-) > Phosphotransferases with an alcohol group as acceptor (EC 2.7.1.-)
Rhea reactions: beta-D-fructose + ATP = beta-D-fructose 1-phosphate + ADP + H(+) (RHEA:18145)
Pathways recorded on its proteins:
- Carbohydrate metabolism; fructose metabolism (5)

Swiss-Prot proteins (5 in 5 organisms):
- Haloferax volcanii (strain ATCC 29605 / DSM 3757 / JCM 8879 / NBRC 14742 / NCIMB 2012 / VKM B-1768 / DS2) (Halobacterium volcanii): khk (D4GSD6)
- Homo sapiens (Human): KHK (P50053)
- Mus musculus (Mouse): Khk (P97328)
- Pongo abelii (Sumatran orangutan) (Pongo pygmaeus abelii): KHK (Q5RD71)
- Rattus norvegicus (Rat): Khk (Q02974)
